Relations of Homo sapiens OTUD6B in Comparative Toxicogenomics Database, through Pathway Commons
Pathway Commons computed the links between genes from records about chemicals. Many just mean that two genes share a chemical or a treatment in the cited papers.

OTUD6B has its state changed by OGA.
OTUD6B is affected by 17beta-estradiol [PMID 31614463]; 2-methylcholine [PMID 21179406]; all-trans-retinoic acid [PMID 33167477]; aristolochic acid A [PMID 33212167]; benzo[a]pyrene diol epoxide I [PMID 19150397]; clothianidin [PMID 29044138]; cyclosporin A [PMID 20106945]; dicrotophos [PMID 28302478]; enzyme inhibitor [PMID 23301498]; hydrogen peroxide [PMID 21179406]; ivermectin [PMID 32959892]; quercetin [PMID 21632981]; ribonucleotide; thimerosal [PMID 27188386]; urethane [PMID 28818685]; valproic acid [PMID 23179753, 25979313, 29154799].